MNXR181460: alcohol dehydrogenase [NAD(P)+]

Reaction: 19,22-octacosadienal + NADPH = NADP(+) + octacosan-1-ol
Not balanced or not checked.
EC numbers: 1.1.1.71 (alcohol dehydrogenase [NAD(P)(+)])

The same reaction in each source database:
- ModelSEED rxn36131 (alcohol dehydrogenase [NAD(P)+]; ALCOHOL-DEHYDROGENASE-NADP+-RXN.c.metaexp.CPD-7872_CPD-8465_NADP_NADPH; alcohol dehydrogenase [NAD(P)]; alcohol:NAD(P)+ oxidoreductase; aldehyde reductase (NADPH/NADH); retinal reductase): NADP + Octacosanol = NADPH + 5 H+ + 19,22-octacosadienal
